Relations of Homo sapiens COMMD5 in Comparative Toxicogenomics Database, through Pathway Commons

COMMD5 is affected by CH-223191 [PMID 28655636]; N(alpha)-methyl-L-tryptophan [PMID 31054353]; Rosiglitazone [PMID 18949406]; aflatoxin B1 [PMID 27153756]; bisphenol A [PMID 31601247]; copper(II) chloride [PMID 17211630]; doxorubicin [PMID 29803840]; tunicamycin [PMID 22378314]; valproic acid [PMID 23179753].